LBR: innate immunity interactions
Curated in InnateDB. Organism: Homo sapiens.

- EED interacts with LBR (physical association). anti bait coimmunoprecipitation, epithelial cell, prostate gland, PMID 24457600; affinity chromatography technology, PMID 24457600
- LBR interacts with CEBPD (physical association; LBR dna). chromatin immunoprecipitation array, keratinocyte, breast, PMID 21072181